Organism: Geobacter sulfurreducens (strain ATCC 51573 / DSM 12127 / PCA)

Member: Ubiquinone/menaquinone biosynthesis C-methyltransferase UbiE, gene ubiE (GSU0867), UniProt Q74EU2, EC 2.1.1.163, 2.1.1.201
  a 2-demethylmenaquinol + S-adenosyl-L-methionine = a menaquinol + S-adenosyl-L-homocysteine + H(+) [RHEA:42640]
  a 2-methoxy-6-(all-trans-polyprenyl)benzene-1,4-diol + S-adenosyl-L-methionine = a 5-methoxy-2-methyl-3-(all-trans-polyprenyl)benzene-1,4-diol + S-adenosyl-L-homocysteine + H(+) [RHEA:28286]
  Evidence for the pathway: by sequence model

Pathway: ubiquinone biosynthesis (cofactor biosynthesis) in Geobacter sulfurreducens (strain ATCC 51573 / DSM 12127 / PCA).
